EC 2.7.1.77: nucleoside phosphotransferase (BRENDA) (part 2 of 2)

Post-translational modification:
- glycoprotein (1.2-1.4% carbohydrate, protein contains 3-4 carbohydrate residues); Hordeum vulgare [Billich 1986a]
- glycoprotein (carrying a variable amount of polysaccharide); Hordeum vulgare [Prasher 1982]

Subunits:
- multisubunit protein at different degrees of association, it can dissociate into a component with a marked fall in catalytic activity; Gallus gallus [Tesoriere 1984]
- x * 26300, SDS-PAGE; Hordeum vulgare [Billich 1986a]
- dimer (1 * 21500-25000 + 1 * 21500-25000, subunits differ substantially in amino acid composition, SDS-PAGE, sedimentation equilibrium ultracentrifugation or sucrose density gradient centrifugation in presence of 6 M guanidine HCl); Daucus carota [Rodgers 1972]
- dimer (2 * 50000, SDS-PAGE); Hordeum vulgare [Prasher 1982]
- hexamer (6 * 25000, SDS-PAGE); Morganella morganii [Asano 1999]
- monomer (1 * 72000, SDS-PAGE); Lupinus luteus [Guranowski 1979]

Molecular weight:
- the particle weight of the enzyme as determined by gel filtration varies with pH. At pH 5.0 one species of 45000 Da is detected, at pH 9.5 two species of 44000 Da and 63000 Da are observed; Daucus carota [Brunngraber 1967]
- the purified enzyme shows two separable bands in SDS-PAGE: 70000 Da and 24000 Da; Pantoea agglomerans [Chao 1976]
- 160000 Da (gel filtration); Morganella morganii [Asano 1999]
- 25000 Da (6 * 25000, SDS-PAGE); Morganella morganii [Asano 1999]
- 26300 Da (x * 26300, SDS-PAGE); Hordeum vulgare [Billich 1986a]
- 40000 Da (gel filtration); Leishmania tropica [Shin 1995]
- 44000 Da (gel filtration, equilibrium sedimentation, sucrose density gradient centrifugation); Daucus carota [Brunngraber 1978, Rodgers 1972]
- 50000 Da (2 * 50000, SDS-PAGE); Hordeum vulgare [Prasher 1982]
- 53400 Da (non-denaturing PAGE); Hordeum vulgare [Prasher 1982]
- 55000 Da (gel filtration); Hordeum vulgare [Billich 1986a]
- 68000 Da (sucrose density gradient sedimentation); Pantoea agglomerans [Chao 1976]
- 72000 Da (gel filtration); Lupinus luteus [Guranowski 1979]

pH optimum:
- 5; Daucus carota [Brunngraber 1978, Rodgers 1972]
- 5 (reaction with phenylphosphate and uridine or deoxycytidine); Daucus carota [Brunngraber 1967]
- 5.2 (phosphotransferase activity); Morganella morganii [Asano 1999]
- 5.5; Hordeum vulgare [Billich 1986b]
- 5.5 (phosphatase activity); Hordeum vulgare [Prasher 1982]
- 6 (dephosphorylation); Morganella morganii [Asano 1999]
- 6.5 (transferase activity); Hordeum vulgare [Prasher 1982]
- 8; Lupinus luteus [Guranowski 1979]
- 8.8 (associated and dissociated enzyme form); Gallus gallus [Tesoriere 1984]

pH range:
- 4-6.5 (pH 4.0: 30% of maximal activity, pH 6.5: about 60% of maximal activity, phosphotransferase activity); Morganella morganii [Asano 1999]
- 4-7 (pH 4.0: about 25% of maximal activity in the reaction with phenyl phosphate and uridine, about 40% of maximal activity with phenyl phosphate and deoxycytidine , pH 7.0: about 20% of maximal activity in the reaction with phenyl phosphate and uridine, about 50% of maximal activity with phenyl phosphate and deoxycytidine); Daucus carota [Brunngraber 1967]
- 4.5-8.5 (pH 4.5: about 65% of maximal activity, pH 8.5: about 50% of maximal activity); Hordeum vulgare [Prasher 1982]

Temperature optimum:
- 30 °C; Morganella morganii [Asano 1999]

pI:
- 4.1 (intact enzyme); Daucus carota [Brunngraber 1978]
- 4.1 (isoelectric focusing); Daucus carota [Rodgers 1972]
- 4.6-4.7 (isoelectric focusing); Daucus carota [Rodgers 1972]
- 4.6-4.7 (subunit A); Daucus carota [Brunngraber 1978]
- 5.1 (isoelectric focusing); Daucus carota [Rodgers 1972]
- 5.1 (subunit B); Daucus carota [Brunngraber 1978]

pH stability:
- 3-12 (stable); Morganella morganii [Asano 1999]
- 9.5 (without protecting agent, about one-third of the initial transfer activity is retained whereas the hydrolase function is almost entirely lost after 22 h); Daucus carota [Brunngraber 1978, Rodgers 1972]

Thermal stability:
- addition of aliphatic alcohols, 0.2 M butanol, propanol or ethanol or urea induces a much more rapid inactivation at 37°C of associated forms; Gallus gallus [Tesoriere 1984]
- probably the free apoenzyme is converted by means of cooperative interactions between regulatory sites into an enzyme-nucleotide complex which is particularly stable at 37°C; Gallus gallus [Tesoriere 1981]
- thermal stability is reduced when metal is removed but can be restored by addition of Mg2+; Hordeum vulgare [Billich 1986b]
- unstable to heat, protected from inactivation by a large number of nucleotides; Gallus gallus [Tesoriere 1981, Tesoriere 1984]
- 30 °C (pH 5.0, 30 min, stable); Morganella morganii [Asano 1999]
- 50 °C (5 min, stable); Pantoea agglomerans [Chao 1976]
- 63 °C (pH 8.0, 3 min, 50 mM Tris-HCl buffer, 50% loss of activity); Lupinus luteus [Guranowski 1979]
- 68 °C (pH 8.0, 3 min, 50 mM Tris-HCl buffer containing 10% glycerol, 50% loss of activity); Lupinus luteus [Guranowski 1979]
- 72 °C (pH 8.0, 3 min, 50 mM potassium phosphate buffer containing 10% glycerol, pH 6.8, 50% loss of activity); Lupinus luteus [Guranowski 1979]

Stability:
- dialysis first against EDTA or oxime and then against water produces an inhibition which results in the recovery of 36% of the initial phosphotransferase activity and 65% of the initial phosphatase activity; Daucus carota [Brunngraber 1967]
- does not lose acttivity on lyophilization; Pantoea agglomerans [Chao 1976]
- no loss of activity after dialysis overnight against distilled water; Daucus carota [Brunngraber 1967]
- not stable to SDS; Pantoea agglomerans [Chao 1976]
- stable in presence of 2 M urea, but not 4 M urea; Pantoea agglomerans [Chao 1976]
- storage in 20% acetone for 1 week without loss of activity; Hordeum vulgare [Billich 1986b]
- the enzyme can be isolated and handled only in the presence of detergents; Pantoea agglomerans [Chao 1976]
- the enzyme tolerates repeated freeze-thawing; Lupinus luteus [Guranowski 1979]
- tolerates repeated freezing and thawing; Pantoea agglomerans [Chao 1976]
- withstands repeated freezing and thawing if the protein concentration is less than 0.5 mg/ml; Hordeum vulgare [Prasher 1982]

Storage:
- -20°C, stable for at least 1 months; Daucus carota [Brunngraber 1967, Brunngraber 1978]
- -20°C, stable for at least 6 months; Hordeum vulgare [Prasher 1982]
- 0°C, 0.01% Triton X-100 or 0.25 M sodium acetate, pH 5, 44 h, phosphotransferase activity decreases 20% and 50% respectively; Hordeum vulgare [Prasher 1982]
- 4°C, 1 week, 80% of the transferase activity is retained, no loss of hydrolase activity; Daucus carota [Brunngraber 1967]
- 4°C, 10% glycerol, pH 7.4, stable for at least 2 months; Pantoea agglomerans [Chao 1976]

Purification:
- phenyl Sepharose CL-4B column chromatography; Pantoea agglomerans [Birichevskaya 2007]

Application:
- synthesis (method for transformation of nucleosides into 5-monophosphates based on the shift in the equilibrium state of the reaction. Extent of nucleoside transformation is 41-91%); Pantoea agglomerans [Barai 2004]

Names used:
- NPT; Pantoea agglomerans [Birichevskaya 2007]

References:
[Brunngraber 1967] Brunngraber, E.F.; Chargaff, E. Purification and properties of a nucleoside phosphotransferase from carrot (1967), J. Biol. Chem., 242, 4834-4840.
[Brunngraber 1978] Brunngraber, E.F. Nucleoside phosphotransferase from carrot (1978), Methods Enzymol., 51, 387-394.
[Rodgers 1972] Rodgers, R.; Chargaff, E. Nucleoside phosphotransferase from carrot. Chemical characterization and investigation of catalytic sites (1972), J. Biol. Chem., 247, 5448-5455.
[Chao 1976] Chao, H.M. Nucleoside phosphotransferase from Erwinia herbicola, a new membrane-bound enzyme (1976), J. Biol. Chem., 251, 2330-2333.
[Prasher 1982] Prasher, D.C.; Carr, M.C.; Ives, D.H.; Tsai, T.C.; Frey, P.A. Nucleoside phosphotransferase from barley. Characterization and evidence for ping pong kinetics involving phosphoryl enzyme (1982), J. Biol. Chem., 257, 4931-4939.
[Billich 1986a] Billich, A.; Stockhowe, U.; Witzel, H. Nucleoside phosphotransferase from malt sprouts. I. Isolation, characterization and specificity of the enzyme (1986), Biol. Chem. Hoppe-Seyler, 367, 267-278.
[Billich 1986b] Billich, A.; Witzel, H. Nucleoside phosphotransferase from malt sprouts. III. Studies on metal ion requirement, solvent effects, kinetics and reaction mechanism (1986), Biol. Chem. Hoppe-Seyler, 367, 291-300.
[Tesoriere 1981] Tesoriere, G.; Vento, R.; Calvaruso, G.; Taibi, G.; Gueli, M.C. Kinetic properties of a nucleoside phosphotransferase of chick embryo (1981), Biochim. Biophys. Acta, 660, 348-358.
[Tesoriere 1984] Tesoriere, G.; Vento, R.; Tesoriere, L.; Giuliano, M. The purification and properties of nucleoside phosphotransferase from mucosa of chicken intestine (1984), Biochim. Biophys. Acta, 786, 231-244.
[Guranowski 1979] Guranowski, A. Nucleoside phosphotransferase from yellow lupin seedling cotyledons (1979), Biochim. Biophys. Acta, 569, 13-22.
[Asano 1999] Asano, Y.; Mihara, Y.; Yamada, H. A novel selective nucleoside phosphorylating enzyme from Morganella morganii (1999), J. Biosci. Bioeng., 87, 732-738.
[Shin 1995] Shin, I.S.; Wataya, Y. Characterization of nucleoside phosphotransferase from Leishmania tropica (1995), Nucleosides Nucleotides, 14, 13-22.
[Barai 2004] Barai, V.N.; Kvach, S.V.; Zinchenko, A.I.; Mikhailopulo, I.A. An improved method for the enzymatic transformation of nucleosides into 5'-monophosphates (2004), Biotechnol. Lett., 26, 1847-1850.
[Birichevskaya 2007] Birichevskaya, L.L.; Kvach, S.V.; Sivets, G.G.; Kalinichenko, E.N.; Zinchenko, A.I.; Mikhailopulo, I.A. A comparison of enzymatic phosphorylation and phosphatidylation of beta-L- and beta-D-nucleosides (2007), Biotechnol. Lett., 29, 585-591.